Organism: Arabidopsis thaliana
Source: ATRM (Arabidopsis Transcriptional Regulatory Map)

Activated targets (3):
- APX1 (AT1G07890), ascorbate peroxidase 1: PMID 16740587, 16183833, 14722088
- WRKY25 (AT2G30250), WRKY DNA-binding protein 25: PMID 14722088
- ZAT7 (AT3G46090), C2H2 and C2HC zinc fingers superfamily protein: PMID 14722088

Repressed targets (3):
- CBF2 (AT4G25470), C-repeat/DRE binding factor 2: PMID 15728337, 15634197
- CBF3 (AT4G25480), dehydration response element B1A: PMID 15728337, 15634197
- CBF1 (AT4G25490), C-repeat/DRE binding factor 1: PMID 15728337, 15634197

Regulon: RHL41 regulon
Regulator gene: AT5G59820, C2H2-type zinc finger family protein
